Organism: Homo sapiens

Regulation collected from pathway and interaction resources:
1. BIRC6+RPS27A complex activates [this gene product] [SIGNOR; PMID 34199813]
2. BIRC6+UBA52 complex activates [this gene product] [SIGNOR; PMID 34199813]
3. BIRC6+UBB complex activates [this gene product] [SIGNOR; PMID 34199813]
4. BIRC6+UBC complex activates [this gene product] [SIGNOR; PMID 34199813]
5. RPS27A+UBE2A complex activates [this gene product] [SIGNOR; PMID 34199813]
6. RPS27A+UBE2B complex activates [this gene product] [SIGNOR; PMID 34199813]
7. RPS27A+UBE2C complex activates [this gene product] [SIGNOR; PMID 34199813]
8. RPS27A+UBE2D1 complex activates [this gene product] [SIGNOR; PMID 34199813]
9. RPS27A+UBE2D2 complex activates [this gene product] [SIGNOR; PMID 34199813]
10. RPS27A+UBE2D3 complex activates [this gene product] [SIGNOR; PMID 34199813]
11. RPS27A+UBE2D4 complex activates [this gene product] [SIGNOR; PMID 34199813]
12. RPS27A+UBE2E1 complex activates [this gene product] [SIGNOR; PMID 34199813]
13. RPS27A+UBE2E2 complex activates [this gene product] [SIGNOR; PMID 34199813]
14. RPS27A+UBE2E3 complex activates [this gene product] [SIGNOR; PMID 34199813]
15. RPS27A+UBE2G1 complex activates [this gene product] [SIGNOR; PMID 34199813]
16. RPS27A+UBE2G2 complex activates [this gene product] [SIGNOR; PMID 34199813]
17. RPS27A+UBE2H complex activates [this gene product] [SIGNOR; PMID 34199813]
18. RPS27A+UBE2I complex activates [this gene product] [SIGNOR; PMID 34199813]
19. RPS27A+UBE2J1 complex activates [this gene product] [SIGNOR; PMID 34199813]
20. RPS27A+UBE2J2 complex activates [this gene product] [SIGNOR; PMID 34199813]
21. RPS27A+UBE2K complex activates [this gene product] [SIGNOR; PMID 34199813]
22. RPS27A+UBE2L3 complex activates [this gene product] [SIGNOR; PMID 34199813]
23. RPS27A+UBE2L5 complex activates [this gene product] [SIGNOR; PMID 34199813]
24. RPS27A+UBE2L6 complex activates [this gene product] [SIGNOR; PMID 34199813]
25. RPS27A+UBE2M complex activates [this gene product] [SIGNOR; PMID 34199813]
26. RPS27A+UBE2N complex activates [this gene product] [SIGNOR; PMID 34199813]
27. RPS27A+UBE2NL complex activates [this gene product] [SIGNOR; PMID 34199813]
28. RPS27A+UBE2Q1 complex activates [this gene product] [SIGNOR; PMID 34199813]
29. RPS27A+UBE2Q2 complex activates [this gene product] [SIGNOR; PMID 34199813]
30. RPS27A+UBE2R2 complex activates [this gene product] [SIGNOR; PMID 34199813]
31. RPS27A+UBE2S complex activates [this gene product] [SIGNOR; PMID 34199813]
32. RPS27A+UBE2T complex activates [this gene product] [SIGNOR; PMID 34199813]
33. RPS27A+UBE2U complex activates [this gene product] [SIGNOR; PMID 34199813]
34. RPS27A+UBE2V1 complex activates [this gene product] [SIGNOR; PMID 34199813]
35. RPS27A+UBE2V2 complex activates [this gene product] [SIGNOR; PMID 34199813]
36. RPS27A+UBE2W complex activates [this gene product] [SIGNOR; PMID 34199813]
37. RPS27A+UBE2Z complex activates [this gene product] [SIGNOR; PMID 34199813]
38. UBA52+UBE2A complex activates [this gene product] [SIGNOR; PMID 34199813]
39. UBA52+UBE2B complex activates [this gene product] [SIGNOR; PMID 34199813]
40. UBA52+UBE2C complex activates [this gene product] [SIGNOR; PMID 34199813]
41. UBA52+UBE2D1 complex activates [this gene product] [SIGNOR; PMID 34199813]
42. UBA52+UBE2D2 complex activates [this gene product] [SIGNOR; PMID 34199813]
43. UBA52+UBE2D3 complex activates [this gene product] [SIGNOR; PMID 34199813]
44. UBA52+UBE2D4 complex activates [this gene product] [SIGNOR; PMID 34199813]
45. UBA52+UBE2E1 complex activates [this gene product] [SIGNOR; PMID 34199813]
46. UBA52+UBE2E2 complex activates [this gene product] [SIGNOR; PMID 34199813]
47. UBA52+UBE2E3 complex activates [this gene product] [SIGNOR; PMID 34199813]
48. UBA52+UBE2G1 complex activates [this gene product] [SIGNOR; PMID 34199813]
49. UBA52+UBE2G2 complex activates [this gene product] [SIGNOR; PMID 34199813]
50. UBA52+UBE2H complex activates [this gene product] [SIGNOR; PMID 34199813]
51. UBA52+UBE2I complex activates [this gene product] [SIGNOR; PMID 34199813]
52. UBA52+UBE2J1 complex activates [this gene product] [SIGNOR; PMID 34199813]
53. UBA52+UBE2J2 complex activates [this gene product] [SIGNOR; PMID 34199813]
54. UBA52+UBE2K complex activates [this gene product] [SIGNOR; PMID 34199813]
55. UBA52+UBE2L3 complex activates [this gene product] [SIGNOR; PMID 34199813]
56. UBA52+UBE2L5 complex activates [this gene product] [SIGNOR; PMID 34199813]
57. UBA52+UBE2L6 complex activates [this gene product] [SIGNOR; PMID 34199813]
58. UBA52+UBE2M complex activates [this gene product] [SIGNOR; PMID 34199813]
59. UBA52+UBE2N complex activates [this gene product] [SIGNOR; PMID 34199813]
60. UBA52+UBE2NL complex activates [this gene product] [SIGNOR; PMID 34199813]
61. UBA52+UBE2Q1 complex activates [this gene product] [SIGNOR; PMID 34199813]
62. UBA52+UBE2Q2 complex activates [this gene product] [SIGNOR; PMID 34199813]
63. UBA52+UBE2R2 complex activates [this gene product] [SIGNOR; PMID 34199813]
64. UBA52+UBE2S complex activates [this gene product] [SIGNOR; PMID 34199813]
65. UBA52+UBE2T complex activates [this gene product] [SIGNOR; PMID 34199813]
66. UBA52+UBE2U complex activates [this gene product] [SIGNOR; PMID 34199813]
67. UBA52+UBE2V1 complex activates [this gene product] [SIGNOR; PMID 34199813]
68. UBA52+UBE2V2 complex activates [this gene product] [SIGNOR; PMID 34199813]
69. UBA52+UBE2W complex activates [this gene product] [SIGNOR; PMID 34199813]
70. UBA52+UBE2Z complex activates [this gene product] [SIGNOR; PMID 34199813]
71. UBB+UBE2A complex activates [this gene product] [SIGNOR; PMID 34199813]
72. UBB+UBE2B complex activates [this gene product] [SIGNOR; PMID 34199813]
73. UBB+UBE2C complex activates [this gene product] [SIGNOR; PMID 34199813]
74. UBB+UBE2D1 complex activates [this gene product] [SIGNOR; PMID 34199813]
75. UBB+UBE2D2 complex activates [this gene product] [SIGNOR; PMID 34199813]
76. UBB+UBE2D3 complex activates [this gene product] [SIGNOR; PMID 34199813]
77. UBB+UBE2D4 complex activates [this gene product] [SIGNOR; PMID 34199813]
78. UBB+UBE2E1 complex activates [this gene product] [SIGNOR; PMID 34199813]
79. UBB+UBE2E2 complex activates [this gene product] [SIGNOR; PMID 34199813]
80. UBB+UBE2E3 complex activates [this gene product] [SIGNOR; PMID 34199813]
81. UBB+UBE2G1 complex activates [this gene product] [SIGNOR; PMID 34199813]
82. UBB+UBE2G2 complex activates [this gene product] [SIGNOR; PMID 34199813]
83. UBB+UBE2H complex activates [this gene product] [SIGNOR; PMID 34199813]
84. UBB+UBE2I complex activates [this gene product] [SIGNOR; PMID 34199813]
85. UBB+UBE2J1 complex activates [this gene product] [SIGNOR; PMID 34199813]
86. UBB+UBE2J2 complex activates [this gene product] [SIGNOR; PMID 34199813]
87. UBB+UBE2K complex activates [this gene product] [SIGNOR; PMID 34199813]
88. UBB+UBE2L3 complex activates [this gene product] [SIGNOR; PMID 34199813]
89. UBB+UBE2L5 complex activates [this gene product] [SIGNOR; PMID 34199813]
90. UBB+UBE2L6 complex activates [this gene product] [SIGNOR; PMID 34199813]
91. UBB+UBE2M complex activates [this gene product] [SIGNOR; PMID 34199813]
92. UBB+UBE2N complex activates [this gene product] [SIGNOR; PMID 34199813]
93. UBB+UBE2NL complex activates [this gene product] [SIGNOR; PMID 34199813]
94. UBB+UBE2Q1 complex activates [this gene product] [SIGNOR; PMID 34199813]
95. UBB+UBE2Q2 complex activates [this gene product] [SIGNOR; PMID 34199813]
96. UBB+UBE2R2 complex activates [this gene product] [SIGNOR; PMID 34199813]
97. UBB+UBE2S complex activates [this gene product] [SIGNOR; PMID 34199813]
98. UBB+UBE2T complex activates [this gene product] [SIGNOR; PMID 34199813]
99. UBB+UBE2U complex activates [this gene product] [SIGNOR; PMID 34199813]
100. UBB+UBE2V1 complex activates [this gene product] [SIGNOR; PMID 34199813]
101. UBB+UBE2V2 complex activates [this gene product] [SIGNOR; PMID 34199813]
102. UBB+UBE2W complex activates [this gene product] [SIGNOR; PMID 34199813]
103. UBB+UBE2Z complex activates [this gene product] [SIGNOR; PMID 34199813]
104. UBC+UBE2A complex activates [this gene product] [SIGNOR; PMID 34199813]
105. UBC+UBE2B complex activates [this gene product] [SIGNOR; PMID 34199813]
106. UBC+UBE2C complex activates [this gene product] [SIGNOR; PMID 34199813]
107. UBC+UBE2D1 complex activates [this gene product] [SIGNOR; PMID 34199813]
108. UBC+UBE2D2 complex activates [this gene product] [SIGNOR; PMID 34199813]
109. UBC+UBE2D3 complex activates [this gene product] [SIGNOR; PMID 34199813]
110. UBC+UBE2D4 complex activates [this gene product] [SIGNOR; PMID 34199813]
111. UBC+UBE2E1 complex activates [this gene product] [SIGNOR; PMID 34199813]
112. UBC+UBE2E2 complex activates [this gene product] [SIGNOR; PMID 34199813]
113. UBC+UBE2E3 complex activates [this gene product] [SIGNOR; PMID 34199813]
114. UBC+UBE2G1 complex activates [this gene product] [SIGNOR; PMID 34199813]
115. UBC+UBE2G2 complex activates [this gene product] [SIGNOR; PMID 34199813]
116. UBC+UBE2H complex activates [this gene product] [SIGNOR; PMID 34199813]
117. UBC+UBE2I complex activates [this gene product] [SIGNOR; PMID 34199813]
118. UBC+UBE2J1 complex activates [this gene product] [SIGNOR; PMID 34199813]
119. UBC+UBE2J2 complex activates [this gene product] [SIGNOR; PMID 34199813]
120. UBC+UBE2K complex activates [this gene product] [SIGNOR; PMID 34199813]
121. UBC+UBE2L3 complex activates [this gene product] [SIGNOR; PMID 34199813]
122. UBC+UBE2L5 complex activates [this gene product] [SIGNOR; PMID 34199813]
123. UBC+UBE2L6 complex activates [this gene product] [SIGNOR; PMID 34199813]
124. UBC+UBE2M complex activates [this gene product] [SIGNOR; PMID 34199813]
125. UBC+UBE2N complex activates [this gene product] [SIGNOR; PMID 34199813]
126. UBC+UBE2NL complex activates [this gene product] [SIGNOR; PMID 34199813]
127. UBC+UBE2Q1 complex activates [this gene product] [SIGNOR; PMID 34199813]
128. UBC+UBE2Q2 complex activates [this gene product] [SIGNOR; PMID 34199813]
129. UBC+UBE2R2 complex activates [this gene product] [SIGNOR; PMID 34199813]
130. UBC+UBE2S complex activates [this gene product] [SIGNOR; PMID 34199813]
131. UBC+UBE2T complex activates [this gene product] [SIGNOR; PMID 34199813]
132. UBC+UBE2U complex activates [this gene product] [SIGNOR; PMID 34199813]
133. UBC+UBE2V1 complex activates [this gene product] [SIGNOR; PMID 34199813]
134. UBC+UBE2V2 complex activates [this gene product] [SIGNOR; PMID 34199813]
135. UBC+UBE2W complex activates [this gene product] [SIGNOR; PMID 34199813]
136. UBC+UBE2Z complex activates [this gene product] [SIGNOR; PMID 34199813]
137. Binding partners, no direction known: APP [HINT, InnateDB; PMID 21244100, 21832049]; IKBKG [InnateDB, Lit-BM-17; PMID 20098747]

Intercellular roles and location: intracellular

Target: PHF7
Identifier: Q9BWX1
Protein name: E3 ubiquitin-protein ligase PHF7